1,2-bis(2-aminophenoxy)ethane N,N,N',N'-tetraacetic acid acetoxymethyl ester
Cavia porcellus, Comparative Toxicogenomics Database, MeSH C070379

Interactions in context:
- 1,2-bis(2-aminophenoxy)ethane N,N,N',N'-tetraacetic acid acetoxymethyl ester inhibits the reaction [TAC1 protein results in increased secretion of Adenosine Triphosphate] (PMID 20736509)
